Organism: Mus musculus
Source: TRRUST v2
Content: regulatory links found by sentence-based text mining and checked by hand

Activated targets (1):
- Cdx2 (caudal type homeobox 2): PMID 20637749

Transcription factor: Pnn (pinin)
